Reaction: serotonin + Activated methyl group = 5-methoxytryptamine
Not balanced or not checked.
Compounds:
- serotonin (MNXM357; chebi:350546), C10H13N2O, charge 1, SMILES [NH3+]CCC1=CNC2=C1C=C(O)C=C2
- Activated methyl group (MNXM730259; seedM:cpd13342)
- 5-methoxytryptamine (MNXM6360; chebi:166874), C11H15N2O, charge 1, SMILES COC1=CC=C2NC=C(CC[NH3+])C2=C1

The same reaction in each source database:
- ModelSEED: Serotonin + Activated methyl group = 5-MeOT

Names: protein arginine N-methyltransferase family protein; R_R02912_c; serotonin O-methyltransferase
EC numbers: 2.1.1.-
Source identifiers: ModelSEED rxn06277
MetaNetX MNXR135197
